# hsa-miR-6821-3p

Organism: Homo sapiens
Source: miRTarBase
Content: experimentally tested microRNA to target interactions; genes are those of the organism named

Weak evidence from HITS-CLIP, PMID 19536157 (12):
ZNF333 ZNF598 GPR132 DCP2 UEVLD IGF2 OSBPL10 SEC24B QRFPR PPM1F PHF12 BACE2

Weak evidence from HITS-CLIP, PMID 22927820 (8):
TMEM186, LIAS, ZSCAN2, F2R, MTMR9, STAC2, ENTPD4, HAS2

Weak evidence from HITS-CLIP, PMID 23313552 (11):
RBM23 KBTBD6 MBNL1 KLHL7 HMGB1 ZBTB25 CACUL1 ENAH TFRC NUP155 IL6R

Weak evidence from HITS-CLIP, PMID 23824327 (222):
PDE6A ARHGEF39 CACNG8 HIF1AN DBT ZNF519 CYB5D1 SWSAP1 DEGS1 TTC4 RTL10 SEC24D SRCAP C15orf40 RRAD LAIR1 CIB2 DCUN1D2 TIMM50 CHCHD5 FBXL2 NPHP1 TM4SF5 ABL2 WDR31
APOH FAM9B MOB4 CCN6 HSPE1-MOB4 ANKRD36 AOPEP ZNF84 SHE CD96 ITGAL POLM NPHS1 RTN2 ENSA IFT38 HAUS2 SLC4A1 IRF1 CDK4 ZNF708 EIF2A ARIH2OS MAN2A2 TMOD3
ERVMER34-1 CENPBD1P PAG1 PCBD2 SLC35F6 FPR2 GINM1 ARPC2 WDR5B HILPDA TTC31 RPS6 SMURF2 MFSD11 PDLIM3 ZNF430 TMOD2 SLC35E3 ZNF724 NXPE1 APOBEC3A DHTKD1 CHST6 HM13 ZBTB43
TRIM72 ATCAY NDUFV3 PHLDA3 SGTB ZNF34 YPEL1 PIGP ZNF576 KCNMB1 SLC1A5 GK5 EMP2 ABHD15 YME1L1 GAN OSTF1 KCNN3 ZNF517 MMAB ZNF554 NOA1 EIF4E SPATA13 ZNF321P
C20orf144 CWC25 STK25 ZCCHC8 RPP14 FBLIM1 AGO3 MYOZ3 TLR6 MELK TTPAL ZBTB8B MEAF6 ANKRD62 XIAP PPP1R3B LRRC27 GATAD1 TAOK1 PAOX PIGO EIF2B2 UBN2 SLC28A1 NUBPL
SNX2 NCR3LG1 IL23R MANEAL ALDOA ZNF699 ADO GTPBP10 HFE C2orf72 CYTIP DDX19B HACD4 SPIRE2 FLVCR1 KCNN1 NUP62 ITPRIPL2 ZFP14 BCLAF3 TERF2 ZNF431 WDR12 ORAI2 FFAR4
BLOC1S6 LACTB HCAR1 MYADM HYCC2 PARP2 TIMM29 LRPAP1 TIMM8A MTRNR2L5 KIF1C RPL24 METTL14 SLC35F5 PRR11 NEK9 KIR3DX1 PIGG DCTN3 WNT7B ISG20L2 KLHDC8A VXN SLC15A2 RPL37
FXN KIF1B TSPYL1 CCR4 ZNF439 ZNF584 ZNF101 GSR ITIH5 XPOT VMAC S1PR3 DLEU1 HSPA4L NWD1 P2RX7 ZNF37A KICS2 TMEM154 HRH4 HOOK3 HES2 PIK3C2A IL2RA MRPS10
USP1 AS3MT TIRAP STOML1 IVD PLSCR1 GBP4 TRIP11 MCTS1 RUNDC1 CACNB2 ZNF43 LIPG RAD51 BORCS5 SH3D19 RNF11 CMBL ADAT1 CCDC30 PAICS LRRD1

Weak evidence from HITS-CLIP, PMID 27418678 (2):
- SPTLC2 (serine palmitoyltransferase long chain base subunit 2)
- CHRDL1 (chordin like 1)

Weak evidence from PAR-CLIP, PMID 20371350 (4):
- BRPF3 (bromodomain and PHD finger containing 3)
- CRK (CRK proto-oncogene, adaptor protein)
- ID4 (inhibitor of DNA binding 4)
- RCC2 (regulator of chromosome condensation 2)

Weak evidence from PAR-CLIP, PMID 21572407 (1):
RGS17

Weak evidence from PAR-CLIP, PMID 22012620 (9):
C6orf132, CRISPLD2, PRIM1, RDH11, RELCH, RND2, TXNL1, VN1R1, ZNF704

Weak evidence from PAR-CLIP, PMID 22100165 (3):
SP8, DCUN1D5, RHCG

Weak evidence from PAR-CLIP, PMID 22291592 (4):
DUSP18, GPR26, SYNGR1, UBA5

Weak evidence from PAR-CLIP, PMID 23446348 (3):
- ALDH2 (aldehyde dehydrogenase 2 family member)
- F2RL1 (F2R like trypsin receptor 1)
- SSTR2 (somatostatin receptor 2)

Weak evidence from PAR-CLIP, PMID 23592263 (3):
- ARL5C (ARF like GTPase 5C)
- CDK6 (cyclin dependent kinase 6)
- TIMCC (TIM double twin CX3C motif chaperone)

Weak evidence from PAR-CLIP, PMID 26701625 (3):
- SEC14L4 (SEC14 like lipid binding 4)
- FOSL1 (FOS like 1, AP-1 transcription factor subunit)
- CHCHD10 (coiled-coil-helix-coiled-coil-helix domain containing 10)

Weak evidence from PAR-CLIP, PMID 27292025 (1):
- PPP1R11 (protein phosphatase 1 regulatory inhibitor subunit 11)
